Possible Homo sapiens genes, matched automatically to the figure's text: THBS1, ADM, GFAP, NOS2, OSM, ELANE, CRP, CD40, THRA, IGF2, UCP1, PF4, GHRL, ESR2, INS, TGFA, CNTF, RETN, EP300, NR0B2, MMP3, MMP2, POMC, HIF1A, NRP1, IL6, DCN, THRB, EGF, NPY, STAM2, TGFB1, PPARG, SP1, FOS, NR2F1, CEBPB, AR, NCK2, LIF, HGF, SDC3, MPO, PLAU, CD44, NRP2, NRG1, LRIG1, NRIP1, RARA, CASP1, PRL, NOS3, NR2C1, ESRRA, SNX1, RASA1, UBB, EREG, TP53, CND, TRRAP, SOST, LCOR, TRIM2, HRAS, CBL, NCOR2, RELA, LEP, UBC, RS1, SHC1, KRAS, SIRPA, EPS15, IL18, ENG, JAK1, SMARCA4, VAV2, JAK2, SOD1, SAFB, SPRY2, IL23A, IRS2, PIK3R1, TNK2, TFF1, CSF2, XBP1, FLT4, VEGFC, CD4, CRK, CRKL, GRB2, PTPN11, TSLP, JUP, KDR, CAT, LIFR, ANGPT2, EDN2, AHR, GPC1, JUN, TAL1, MMP14, VTN, IAPP, MYC, BTC, FN1, VEGFA, RGS16, EGFR, EPN1, TRIM24, MTOR, MUC13, CBLB, HCK, PIK3CA, CBLC, FGFR1

Caption: CAD backbone network. The backbone network involved 16 hub genes interacting with 294 genes. The hub genes are colored in red and rest of the interactors are in violet. EGFR appears to have the largest centrality measures. CAD, coronary artery disease; EGFR, epidermal growth factor receptor.
Paper: Integrative gene ontology and network analysis of coronary artery disease associated genes suggests potential role of ErbB pathway gene EGFR. Madankumar Ghatge, et al. Mol Med Rep. 2018 Mar;17(3):4253-4264. PMC5802197, F3
Pathway figure: CAD backbone network
